alpha-neoendorphin
Rattus norvegicus, Comparative Toxicogenomics Database, MeSH C025681

Interactions in context:
- [Glyphosate affects the expression of PDYN protein] which results in decreased abundance of alpha-neoendorphin (PMID 34474092)
- [Glyphosate affects the expression of PDYN protein] which results in decreased abundance of alpha-neoendorphin metabolite (PMID 34474092)
